Pathway figure: Schematic representation of the proposed mechanism of NOX4 contribution in psoriatic plaque formation
Paper: Fibroblasts to Keratinocytes Redox Signaling: The Possible Role of ROS in Psoriatic Plaque Formation. Victoria Barygina, et al. Antioxidants (Basel). 2019 Nov;8(11):566. PMC6912201, F6

Caption: Schematic representation of the proposed mechanism of NOX4 contribution in psoriatic plaque formation. Healthy primary fibroblasts, as well as fibroblasts obtained from visibly unaffected skin of psoriatic patients, activate ERK1/2, increase intracellular total ROS level and accelerate cell cycle progression in healthy primary keratinocytes in co-culture through the redox signalling mediated by NOX4. Fibroblasts obtained from unaffected and lesional skin of psoriatic patients differ from healthy fibroblasts by elevated mitochondrial superoxide anion production and decreased total antioxidant capacity. Moreover, lesional fibroblasts display significantly higher levels of intracellular •NO, Ca2+ and lipid peroxidation as well as elevated NOX4 activity and extracellular ROS production. Lesional fibroblasts induce significantly higher levels of intracellular ROS and ERK activation in healthy keratinocytes with respect to healthy and unaffected psoriatic fibroblasts. Moreover, co-culture with lesional fibroblasts induced •NO and Ca2+ accumulation in keratinocytes and significant activation of p38 molecular pathway. The result of these metabolic alterations is keratinocytes hyper-proliferation. Hence, dermal fibroblasts may trigger keratinocytes proliferation through NOX4-mediated redox signalling.
